Target: LCE3A
Organism: Homo sapiens
Identifier: Q5TA76
Protein name: Late cornified envelope protein 3A

Regulation collected from pathway and interaction resources:
1. Binding partners, no direction known: KRTAP1-5 [HuRI, IntAct; PMID 32296183]; KRTAP4-2 [HuRI, IntAct; PMID 32296183]; SPRY1 [HuRI, IntAct; PMID 32296183]

Intercellular roles and location: intracellular